NtrC regulon
Sphingopyxis alaskensis RB2256, RegPrecise 3

Biological process: Nitrogen assimilation
Effector: Phosphorylated NtrB, signal histidine kinase
Regulator family: Fis
Regulator locus tag: Sala_1275
Regulog: NtrC - Sphingomonadales
Regulator type: Transcription factor
Regulation mode: activator (repressor)
Size: 9 genes in 3 operons
Method: comparative genomics reconstruction; positions are relative to the first gene's start codon

Regulated operons:
- glnK-amtB. Site: TGCCCAAAAATTAGGCA at -163 (score 5.8). Genes: glnK (Sala_2326): Nitrogen regulatory protein P-II; amtB (Sala_2327): Ammonium transporter.
- nifR3-ntrB-ntrC-ntrY-ntrXY. Site: TGCTCAAAATTTAGGCA at -38 (score 5.7). Genes: nifR3 (Sala_1277): Nitrogen assimilation transcriptional regulator NtrX, Fis family; ntrB (Sala_1276): Nitrogen regulation protein NR(II) (EC 2.7.3.-); ntrC (Sala_1275): Nitrogen regulation protein NR(I), Fis family; ntrY (Sala_1274): Nitrogen regulation protein NtrY, sensor kinase (EC 2.7.3.-); ntrXY (Sala_1273): Nitrogen assimilation transcriptional regulator NtrX, Fis family.
- glnB-glnA. Site: TGCTGCTTTTTTAGGCA at -229 (score 4.6). Genes: glnB (Sala_0148): Glutamate synthase, large chain (EC 1.4.1.13); glnA (Sala_0149): Glutamine synthetase type I (EC 6.3.1.2).
